Vitamin B6 metabolism in Cereibacter sphaeroides
Subsystem of Imam2011_RhodobacterSphaeroides_MetabolicNetwork (BioModels MODEL1106220000), a genome-scale metabolic model of Cereibacter sphaeroides. It holds 11 reactions and 7 genes.

1. pyridoxamine 5-phosphate oxidase
   Pyridoxamine + H2O + Oxygen -> Pyridoxal + NH3 + H2O2  (cytosol)
   Genes: RSP_2345

2. pyridoxal kinase
   ATP + Pyridoxal <-> ADP + Pyridoxalphosphate + H  (cytosol)
   Genes: RSP_1920

3. pyridoxamine 5-phosphate oxidase
   Pyridoxine + Oxygen -> Pyridoxal + H2O2  (cytosol)
   Genes: RSP_2345

4. pyridoxal kinase
   ATP + Pyridoxine <-> ADP + Pyridoxinephosphate + H  (cytosol)
   Genes: RSP_1920

5. pyridoxamine 5-phosphate oxidase
   Pyridoxinephosphate + Oxygen -> Pyridoxalphosphate + H2O2  (cytosol)
   Genes: RSP_2345

6. pyridoxal kinase
   ATP + Pyridoxamine <-> ADP + Pyridoxaminephosphate + H  (cytosol)
   Genes: RSP_1920

7. pyridoxamine 5-phosphate oxidase
   Pyridoxaminephosphate + H2O + Oxygen -> Pyridoxalphosphate + NH3 + H2O2  (cytosol)
   Genes: RSP_2345

8. 4-hydroxythreonine-4-phosphate dehydrogenase
   O-Phospho-4-hydroxy-L-threonine + NAD -> 3-Amino-2-oxopropylphosphate + NADH + CO2  (cytosol)
   Genes: RSP_2904 or RSP_3406

9. pyridoxine 5-phosphate synthase
   3-Amino-2-oxopropylphosphate + 1-Deoxy-D-xylulose5-phosphate -> Pyridoxinephosphate + Orthophosphate + 2 H2O + H  (cytosol)
   Genes: RSP_1672

10. glyceraldehyde-3-phosphate dehydrogenase
   D-Erythrose4-phosphate + NAD + H2O <-> 4-Phospho-D-erythronate + NADH + 2 H  (cytosol)
   Genes: RSP_2959

11. D-isomer specific 2-hydroxyacid dehydrogenase, NAD binding subunit
   4-Phospho-D-erythronate + NAD <-> 2-Oxo-3-hydroxy-4-phosphobutanoate + NADH + H  (cytosol)
   Genes: RSP_1352

Genes: RSP_2345, RSP_1920, RSP_2904, RSP_3406, RSP_1672, RSP_2959, RSP_1352